Causal activity model. Organism: Saccharomyces cerevisiae S288C.

1. glutamate synthase (NADH) activity, enabled by GLT1 [GO_REF:0000123, PMID 7836314]
   hydron + 2-oxoglutarate(2-) + NADH(2-) + L-glutamine zwitterion => L-glutamate(1-) + NAD(1-) [GO_REF:0000123]
   occurs in: mitochondrion [PMID 14576278, PMID 16823961]
   part of: glutamate synthase (NADPH) activity [GO_REF:0000123]

Gene products: GLT1

Model: L-glutamate biosynthesis IV